N-(1-deoxy-beta-D-fructopyranos-1-yl)-L-tyrosine + O2 = (2S)-3-(4-hydroxyphenyl)-2-[(E)-{[(2R,3S,4R,5R)-2,3,4,5-tetrahydroxyoxan-2-yl]methylidene}amino]propanoate + H2O2 + H(+)
Rhea reaction RHEA:77847

Participants:
- N-(1-deoxy-beta-D-fructopyranos-1-yl)-L-tyrosine [N-(1-deoxy-β-D-fructopyranos-1-yl)-L-tyrosine betaine]: CHEBI:228151; formula C15H21NO8, charge 0; SMILES O=C([O-])[C@H](Cc1ccc(O)cc1)[NH2+]C[C@@]1(O)OC[C@@H](O)[C@@H](O)[C@@H]1O
- O2 [dioxygen]: CHEBI:15379; formula O2, charge 0; SMILES O=O
- (2S)-3-(4-hydroxyphenyl)-2-[(E)-{[(2R,3S,4R,5R)-2,3,4,5-tetrahydroxyoxan-2-yl]methylidene}amino]propanoate: CHEBI:228152; formula C15H18NO8, charge -1; SMILES O=C([O-])[C@H](Cc1ccc(O)cc1)/N=C/[C@@]1(O)OC[C@@H](O)[C@@H](O)[C@@H]1O
- H2O2 [hydrogen peroxide]: CHEBI:16240; formula H2O2, charge 0; SMILES OO
- H(+) [hydron]: CHEBI:15378; formula H, charge 1; SMILES [H+]
Reaction SMILES (left to right): O=C([O-])[C@H](CC1=CC=C(O)C=C1)[NH2+]C[C@@]1(O)OC[C@@H](O)[C@@H](O)[C@@H]1O.O=O>>O=C([O-])[C@H](CC1=CC=C(O)C=C1)/N=C/[C@@]1(O)OC[C@@H](O)[C@@H](O)[C@@H]1O.[H]OO[H].[H+]
Status: approved, chemically balanced.
Comment: RHEA:77847 part of RHEA:77843 Published in: Horiuchi, T., Kurokawa, T. and Saito, N. Purification and properties of fructosyl-amino acid oxidase from Corynebacterium sp. 2-4-1. Agr Biol Chem Tokyo 53 (1989) 103–110. DOI: 10.1080/00021369.1989.10869245
Specific form of: an N-(1-deoxy-beta-D-fructopyranos-1-yl)amine + O2 = an (E)-{[(2R,3S,4R,5R)-2,3,4,5-tetrahydroxyoxan-2-yl]methylidene}amine + H2O2 + H(+) (RHEA:77791)

Literature: PMID:14568004, PMID:12506967
